a mature peptidoglycan (meso-diaminopimelate containing) (cpd35534) in ModelSEED biochemistry

formula C74H114N14O41R2, charge -4; SMILES *O[C@@H]1O[C@H](CO)[C@@H](O[C@@H]2O[C@H](CO)[C@@H](O[C@@H]3O[C@H](CO)[C@@H](O[C@@H]4O[C@H](CO)[C@@H](O*)[C@H](O)[C@H]4NC(C)=O)[C@H](O[C@H](C)C(=O)N[C@@H](C)C(=O)N[C@H](CCC(=O)N[C@@H](CCC[C@@H]([NH3+])C(=O)[O-])C(=O)N[C@H](C)C(=O)[O-])C(=O)[O-])[C@H]3NC(C)=O)[C@H](O)[C@H]2NC(C)=O)[C@H](O[C@H](C)C(=O)N[C@@H](C)C(=O)N[C@H](CCC(=O)N[C@@H](CCC[C@@H]([NH3+])C(=O)[O-])C(=O)N[C@H](C)C(=O)[O-])C(=O)[O-])[C@H]1NC(C)=O

Synonyms: a peptidoglycan internal segment (with L-alanyl-gamma-D-glutamyl-meso-2,6-diaminopimeloyl-D-alanine tetrapeptide)

MetaCyc CPD-18804

Consumed in:
- a mature peptidoglycan (meso-diaminopimelate containing) <=> a mature peptidoglycan strand with 1,6-anhydro-MurNAc terminus + a mature peptidoglycan strand with GlcNAc terminus (rxn45884, EC 4.2.2.n2)
- a mature peptidoglycan (meso-diaminopimelate containing) <=> GlcNAc-1,6-anhydro-MurNAc-(L-alanyl-gamma-D-glutamyl-meso-2,6-diaminopimeloyl-D-alanine) tetrapeptide + a mature peptidoglycan strand with GlcNAc terminus (rxn59383)